A biochemical reaction

Equation:
dTTP + Uridine <=> dTDP + UMP

Substrate-product pairs:
  dTDP / dTTP (RC00002)
  UMP / Uridine (RC00017)

Pathways:
  Pyrimidine metabolism (map00240)
  Metabolic pathways (map01100)

Name of this reaction: dTTP:uridine 5'-phosphotransferase
KEGG reaction R02097

Orthologs:
  uridine kinase (udk, UCK, K00876): human UCKL1, UCK2, UCK1; budding yeast DAS2, URK1; Arabidopsis AT1G26190, UKL3, AT1G73980, UKL2, UKL5, UKL4, UK/UPRT1; E. coli udk
